MNXR199625: glycosylceramidase

Reaction: D-glucose + apigenin = apigenin 7-O-beta-D-glucoside + H2O
Mass and charge balanced.
Compounds:
- D-glucose (MNXM1364061; chebi:4167), C6H12O6, charge 0, SMILES OC[C@H]1OC(O)[C@H](O)[C@@H](O)[C@@H]1O
- apigenin (MNXM879; chebi:58470), C15H9O5, charge -1, SMILES O=C1C=C(C2=CC=C(O)C=C2)OC2=C1C(O)=CC([O-])=C2
- apigenin 7-O-beta-D-glucoside (MNXM2794; chebi:77722), C21H19O10, charge -1, SMILES O=C1C=C(C2=CC=C(O)C=C2)OC2=C1C([O-])=CC(O[C@@H]1O[C@H](CO)[C@@H](O)[C@H](O)[C@H]1O)=C2
- H2O (WATER; mnx:WATER), H2O, charge 0, SMILES [H]O[H]
EC numbers: 3.2.1.62 (glycosylceramidase)

The same reaction in each source database:
- MetaCyc RXN-22893: apigenin 7-O-beta-D-glucoside + H2O => apigenin + D-glucopyranose
